Pcdha5 (MGI:MGI:1298371)
Organism: Mus musculus
Type: Gene Ontology causal activity model

Other statements:
- Pcdha5 (located in membrane) [PMID 15347688]